# zinc finger and BTB domain-containing protein 49
KEGG ortholog K24807
Symbol: ZBTB49

## Functional classification
KEGG Orthology (KO) > Brite Hierarchies > Protein families: genetic information processing > Transcription factors
Transcription factors > Eukaryotic type > Zinc finger > Cys2His2 BTB-ZF factors

## Genes in model organisms
Homo sapiens (human): ZBTB49
Mus musculus (house mouse): Zbtb49
Rattus norvegicus (rat): Zbtb49
Danio rerio (zebrafish): zbtb49

## References
Jeon BN et al. Two ZNF509 (ZBTB49) isoforms induce cell-cycle arrest by activating transcription of p21/CDKN1A and RB upon exposure to genotoxic stress. Nucleic Acids Res 42:11447-61 (2014) PMID:25245946
